Source: MetaCyc pathway diagram

Processes:
1. UDP-α-D-glucose => H2O + UDP-4-dehydro-6-deoxy-α-D-glucose
   catalysed by: UDP-glucose 4,6-dehydratase (needs or is activated by NAD+) (inhibited by UDP-β-L-rhamnose, UDP, UTP); trifunctional UDP-glucose 4,6-dehydratase/UDP-4-dehydro-6-deoxy-D-glucose 3,5-epimerase/UDP-4-dehydro-L-rhamnose-reductase RHM1 (inhibited by UDP-α-D-xylose, UDP-β-L-rhamnose); AT3G14790.1; At1g53500
2. UDP-4-dehydro-6-deoxy-α-D-glucose <=> UDP-4-dehydro-β-L-rhamnose
   catalysed by: At1g53500; trifunctional UDP-glucose 4,6-dehydratase/UDP-4-dehydro-6-deoxy-D-glucose 3,5-epimerase/UDP-4-dehydro-L-rhamnose-reductase RHM1; AT3G14790.1
3. NADPH + H+ + UDP-4-dehydro-β-L-rhamnose => NADP+ + UDP-β-L-rhamnose

The pathway described above is: UDP-β-L-rhamnose biosynthesis

Identifier: PWY-3261
